Organism: Mycoplasmopsis agalactiae (strain NCTC 10123 / CIP 59.7 / PG2) (Mycoplasma agalactiae)

Member: Triosephosphate isomerase, gene tpiA (MAG5140), UniProt A5IYV3, EC 5.3.1.1
  D-glyceraldehyde 3-phosphate = dihydroxyacetone phosphate [RHEA:18585]
  Location: Cytoplasm
  Evidence for the pathway: by sequence model

Pathway: gluconeogenesis (carbohydrate biosynthesis) in Mycoplasmopsis agalactiae (strain NCTC 10123 / CIP 59.7 / PG2) (Mycoplasma agalactiae).
